Caption: a Following MI, compensatory remodeling promotes partial recovery of LV function in the early weeks following the index event. In hemorrhagic infarction, the extravasated red blood cells promote active inflammation and participate in the formation of fat deposition within the infarction zone. This renders the hemorrhagic MI highly active with respect to functional losses, which define chronic heart failure (CHF). In contrast, non-hemorrhagic MIs are not iron-rich and do not result in prolonged inflammation or promote fat deposition, which stabilizes the infarct zone leading to stable functional remodeling in the chronic phase of infarction. b Iron mediates a recurring cycle of events contributing to fat deposition in the chronic phase of hemorrhagic MI. Iron from hemorrhage promotes the recruitment of unpolarized macrophages and oxidizes the lipids in its vicinity; the oxidized lipid and iron are taken up by the macrophages, which promote their polarization into a pro-inflammatory state and transform into foam cells. The foam cells produce ceroids and destabilize the lysosomes and drive foam cell apoptosis, the remnants of which participate in fat deposition, with the released iron recycled to enter the pathway which perpetuates to continually support inflammation and growth of the fat depot.
Paper: Intramyocardial hemorrhage drives fatty degeneration of infarcted myocardium. Ivan Cokic, et al. Nat Commun. 2022;13:6394. PMC9613644, F1
Pathway figure: An overarching model of how hemorrhagic infarction promotes chronic heart failure via fat deposition
